Proposed Schematic diagram of the interaction of Mda5 with LGP2 in the RLR signaling pathway
Pattern Recognition by Melanoma Differentiation-Associated Gene 5 (Mda5) in Teleost Fish: A Review. Jassy Mary S. Lazarte, et al. Front Immunol. 2019;10:906. PMC6497758, F3

Proposed Schematic diagram of the interaction of Mda5 with LGP2 in the RLR signaling pathway. The presence of dsRNA in the cytoplasm is recognized by both RLRs, however, the signaling mechanism can follow two different paths: (a) the LGP2 acts as a negative regulator of type I IFN response that causes inhibition of the Mda5 and suppression of the expression of MAVS, IRF3, and IRF7 and (b) the LGP2 functions as a positive regulator in which LGP2 nucleates MDA5 filaments by binding dsRNA termini extending the MDA5 filaments. The LGP2 stabilizes the formation of these shorter filaments for the proper attachment to MAVS, thereby, causing more efficient and up-regulated expression of IRF3 and IRF7, leading ultimately, to the up-regulation of secreted type I IFNs and ISGs.

Possible Homo sapiens genes, matched automatically to the figure's text: TBK1, IRF7, IRF3, MAVS
